Curated chemical-gene interactions, Comparative Toxicogenomics Database
Organism: Homo sapiens

The compound results in decreased activity of protein:
- SLC22A2, SLC22A3 (PMID 30189235)

Interactions in context:
- the compound inhibits the reaction [SLC22A2 protein results in increased import of 4-(4-(dimethylamino)styryl)-1-methylpyridinium iodide] (PMID 30189235)
- the compound inhibits the reaction [SLC22A3 protein results in increased import of 4-(4-(dimethylamino)styryl)-1-methylpyridinium iodide] (PMID 30189235)

Compound: 2-amino-3,7,8-trimethylimidazo(4,5-f)quinoxaline (MeSH C042052)
